Source: MetaCyc pathway diagram

Processes:
1. 2 an oxidized c-type cytochrome [extracellular region] + H2O + nitrite <=> 2 H+ + nitrate + 2 a reduced c-type cytochrome [extracellular region]
   catalysed by: NOR (NorB, NorA); NOR (NorA, NorB) (needs or is activated by Mo2+ [membrane]) (inhibited by tungstate [membrane]); NOR (NorB, NorA) (needs or is activated by molybdopterin [plasma membrane], Mo2+ [plasma membrane], Mn2+ [plasma membrane]) (inhibited by hydrogen cyanide [plasma membrane], HS- [plasma membrane], azide [plasma membrane], nitrate [plasma membrane])

Pathway name: nitrite oxidation

Identifier: P282-PWY
